Organism: Methanoregula boonei (strain DSM 21154 / JCM 14090 / 6A8)

Member: GTP-dependent dephospho-CoA kinase, gene Mboo_0243, UniProt A7I4V4, EC 2.7.1.237
  3'-dephospho-CoA + GTP = GDP + CoA + H(+) [RHEA:61156]
  Evidence for the pathway: by sequence model
Member: Probable L-tyrosine/L-aspartate decarboxylase, gene mfnA (Mboo_2166), UniProt A7IAB9, EC 4.1.1.11, 4.1.1.25
  L-tyrosine + H(+) = tyramine + CO2 [RHEA:14345]
  L-aspartate + H(+) = beta-alanine + CO2 [RHEA:19497]
  Cofactors: pyridoxal 5'-phosphate
  Evidence for the pathway: by sequence model

Pathway: coenzyme A biosynthesis (cofactor biosynthesis) in Methanoregula boonei (strain DSM 21154 / JCM 14090 / 6A8).
